Pathway: D-glycero-D-manno-heptose 7-phosphate biosynthesis
Organism: Geobacter sp. (strain M21)

Class: Carbohydrate biosynthesis

Sub-pathway: D-glycero-alpha-D-manno-heptose 7-phosphate and D-glycero-beta-D-manno-heptose 7-phosphate from sedoheptulose 7-phosphate
Step 1 of 1: Phosphoheptose isomerase, gene gmhA (GM21_1712), UniProt C6E6C5, EC 5.3.1.28
  2 D-sedoheptulose 7-phosphate = D-glycero-alpha-D-manno-heptose 7-phosphate + D-glycero-beta-D-manno-heptose 7-phosphate [RHEA:27489]
  Cofactors: Zn(2+)
  Location: Cytoplasm
  Evidence for the pathway: by sequence model
